Relations of Homo sapiens LINC02608 in Comparative Toxicogenomics Database, through Pathway Commons

LINC02608 is affected by S-(1,2-dichlorovinyl)-L-cysteine [PMID 35811015].